Curated chemical-gene interactions, Comparative Toxicogenomics Database
Organism: Mus musculus

The compound results in increased expression of mRNA:
- Alb, Cyp1a2, Cyp2b10, Cyp2c29, Cyp3a11, Fabp1, Gstp1, Nr1i3, Serpine1 (PMID 31026535)
- Afp, Apoh, Fth1, Igfbp1, Rnf121, Rpa1, Tnks2 (PMID 20020106)

The compound results in decreased expression of mRNA:
- Ahr, Cpt1a, Egfr, Fasn, G6pc1, Hnf4a, Nkx6-1, Nr1i2, Nr4a1, Pnpla3, Ppara, Scd1, Slc2a2 (PMID 31026535)
- Clu (PMID 12370124)

The compound results in increased expression of:
- Cyp1a1, Cyp2b10 (PMID 15845371)

The compound results in increased activity of protein:
- Ephx1 (PMID 3621371)

The compound results in increased expression of protein:
- Urod (PMID 15845371)

Interactions in context:
- [Hydrocarbons, Chlorinated co-treated with the compound] results in increased expression of ACTA2 protein (PMID 31313498)
- LEP protein affects the reaction [[Hydrocarbons, Chlorinated co-treated with the compound] results in increased expression of ACTA2 protein] (PMID 31313498)
- [Methylmercury Compounds co-treated with the compound] results in increased expression of ADGRB1 mRNA (PMID 20020106)
- [Methylmercury Compounds co-treated with the compound] results in increased expression of AFP mRNA (PMID 20020106)
- [Hydrocarbons, Chlorinated co-treated with the compound] results in increased expression of AGER protein (PMID 31313498)
- AHR affects the susceptibility to the compound (PMID 22935098)
- AHR gene mutant form results in increased susceptibility to the compound (PMID 29409959)
- the compound binds to and results in increased activity of AHR protein (PMID 15845371)
- [Methylmercury Compounds co-treated with the compound] results in increased expression of ALDOC mRNA (PMID 20020106)
- [the compound co-treated with Methylmercury Compounds] results in increased expression of APOH mRNA (PMID 20020106)
- [Methylmercury Compounds co-treated with the compound] results in increased expression of BCL10 mRNA (PMID 20020106)
- [Methylmercury Compounds co-treated with the compound] results in increased expression of CALM1 mRNA (PMID 20020106)
- [Methylmercury Compounds co-treated with the compound] results in increased expression of CCL3 mRNA (PMID 20020106)
- [Methylmercury Compounds co-treated with the compound] results in increased expression of CDC42 mRNA (PMID 20020106)
- [Methylmercury Compounds co-treated with the compound] results in decreased expression of CSF3R mRNA (PMID 20020106)
- CYP1A2 affects the susceptibility to the compound (PMID 22935098)
- CYP1A2 gene mutant form results in increased susceptibility to the compound (PMID 29409959)
- [Methylmercury Compounds co-treated with the compound] results in decreased expression of CYP1B1 mRNA (PMID 20020106)
- [Methylmercury Compounds co-treated with the compound] results in increased expression of DDX3Y mRNA (PMID 20020106)
- [Methylmercury Compounds co-treated with the compound] results in increased expression of EIF2S2 mRNA (PMID 20020106)
- [Methylmercury Compounds co-treated with the compound] results in increased expression of EPC1 mRNA (PMID 20020106)
- the compound binds to and results in increased activity of ESR1 protein (PMID 16079073)
- [Methylmercury Compounds co-treated with the compound] results in increased expression of FAM107A mRNA (PMID 20020106)
- [the compound co-treated with Methylmercury Compounds] results in increased expression of FTH1 mRNA (PMID 20020106)
- [Methylmercury Compounds co-treated with the compound] results in increased expression of GOLGB1 mRNA (PMID 20020106)
- [Methylmercury Compounds co-treated with the compound] results in increased expression of HOXA2 mRNA (PMID 20020106)
- [the compound co-treated with Methylmercury Compounds] results in increased expression of IGFBP1 mRNA (PMID 20020106)
- [Methylmercury Compounds co-treated with the compound] results in increased expression of INA mRNA (PMID 20020106)
- [1-nitropyrene co-treated with the compound] results in increased mutagenesis of KRAS gene (PMID 11746253)
- [LEP protein co-treated with Hydrocarbons, Chlorinated co-treated with the compound] affects the phosphorylation of RELA protein (PMID 31313498)
- [LEP protein co-treated with Hydrocarbons, Chlorinated co-treated with the compound] affects the phosphorylation of SOD1 protein (PMID 31313498)
- [LEP protein co-treated with Hydrocarbons, Chlorinated co-treated with the compound] affects the phosphorylation of SOD2 protein (PMID 31313498)
- [Methylmercury Compounds co-treated with the compound] results in decreased expression of LRRK1 mRNA (PMID 20020106)
- [Methylmercury Compounds co-treated with the compound] results in increased expression of MDH1 mRNA (PMID 20020106)
- [Methylmercury Compounds co-treated with the compound] results in increased expression of MT1 mRNA (PMID 20020106)
- [Methylmercury Compounds co-treated with the compound] results in decreased expression of NFE2L2 mRNA (PMID 20020106)
- [Methylmercury Compounds co-treated with the compound] results in increased expression of NR2C2 mRNA (PMID 20020106)
- [Methylmercury Compounds co-treated with the compound] results in increased expression of PON1 mRNA (PMID 20020106)
- [Methylmercury Compounds co-treated with the compound] results in decreased expression of PPME1 mRNA (PMID 20020106)
- [Methylmercury Compounds co-treated with the compound] results in increased expression of PRNP mRNA (PMID 20020106)
- [Methylmercury Compounds co-treated with the compound] results in increased expression of PSMB4 mRNA (PMID 20020106)
- [Methylmercury Compounds co-treated with the compound] results in increased expression of PSMC6 mRNA (PMID 20020106)
- [Methylmercury Compounds co-treated with the compound] results in increased expression of PTBP2 mRNA (PMID 20020106)
- [the compound co-treated with Methylmercury Compounds] results in increased expression of RNF121 mRNA (PMID 20020106)
- [Methylmercury Compounds co-treated with the compound] results in increased expression of RNF146 mRNA (PMID 20020106)
- [the compound co-treated with Methylmercury Compounds] results in increased expression of RPA1 mRNA (PMID 20020106)
- [Methylmercury Compounds co-treated with the compound] results in increased expression of RPL41 mRNA (PMID 20020106)
- [Methylmercury Compounds co-treated with the compound] results in decreased expression of RPS8 mRNA (PMID 20020106)
- [Methylmercury Compounds co-treated with the compound] results in increased expression of S100A8 mRNA (PMID 20020106)
- [Methylmercury Compounds co-treated with the compound] results in increased expression of SDC1 mRNA (PMID 20020106)
- [Methylmercury Compounds co-treated with the compound] results in decreased expression of SERF1 mRNA (PMID 20020106)
- [Methylmercury Compounds co-treated with the compound] results in increased expression of SNORD22 mRNA (PMID 20020106)
- [Methylmercury Compounds co-treated with the compound] results in increased expression of SOX5 mRNA (PMID 20020106)
- [Methylmercury Compounds co-treated with the compound] results in decreased expression of SSR3 mRNA (PMID 20020106)
- [Methylmercury Compounds co-treated with the compound] results in increased expression of SYT11 mRNA (PMID 20020106)
- [the compound co-treated with Methylmercury Compounds] results in increased expression of TNKS2 mRNA (PMID 20020106)
- [Methylmercury Compounds co-treated with the compound] results in increased expression of TYK2 mRNA (PMID 20020106)
- [Methylmercury Compounds co-treated with the compound] results in increased expression of WDR75 mRNA (PMID 20020106)
- [Methylmercury Compounds co-treated with the compound] results in increased expression of ZFP26 mRNA (PMID 20020106)
- [Methylmercury Compounds co-treated with the compound] results in increased expression of ZFP451 mRNA (PMID 20020106)

Effects on cell and tissue processes:
- the compound results in increased cortisol biosynthetic process, in Plasma (PMID 31026535)
- [the compound results in increased cortisol biosynthetic process] which results in increased abundance of Hydrocortisone, in Plasma (PMID 31026535)
- the compound affects positive regulation of cytokine production involved in inflammatory response, in Adipose Tissue (PMID 24231106)
- [the compound co-treated with Halogenated Diphenyl Ethers co-treated with Hydrocarbons, Chlorinated] results in decreased positive regulation of fat cell differentiation, in 3T3-L1 Cells (PMID 27602593)
- the compound results in decreased thyroid hormone generation, in Plasma (PMID 31026535)
- [the compound results in decreased thyroid hormone generation] which results in decreased abundance of Thyroxine, in Plasma (PMID 31026535)
- the compound results in increased thyroid hormone generation, in Plasma (PMID 31026535)
- [the compound results in increased thyroid hormone generation] which results in increased abundance of Triiodothyronine, in Plasma (PMID 31026535)

Compound: Polychlorinated Biphenyls (MeSH D011078)
